Protein: SH3PXD2B (SH3 and PX domains 2B)
Species: Homo sapiens
Database: PhosphoSitePlus regulatory sites
Protein type: Lipid-binding
UniProt: A1X283

Modified sites with a known effect (1):
- Y508 phosphorylation: DMSASAGyEEISDPD | function: molecular association, regulation | process: carcinogenesis, altered; cytoskeletal reorganization | protein binding: NOXA1 (induced) | PMID 20943948
